Organism: Homo sapiens
Source: OmniPath curated transcription factor targets

Targets, with the resources that list them (1):
- TFF1 (trefoil factor 1): TRRUST; PMID 16452188, 17043641

Transcription factor: NELFB (negative elongation factor complex member B)
